LMO1: innate immunity interactions
Curated in InnateDB. Organism: Homo sapiens.

GATA3 physically associates with LMO1 (RBTN1) (physical association). pull down, PMID 9020185
LMO1 physically associates with GSDMA promoter (physical association). chromatin immunoprecipitation assay, gastric cancer cell line, PMID 17471240
LMO1 physically associates with GSDMA promoter (physical association). electrophoretic mobility shift assay, gastric cancer cell line, PMID 17471240